gamma-glutamyl-putrescine (cpd15478) in ModelSEED biochemistry

formula C9H20N3O3, charge 1, mass 218.0

BiGG ggptrc

Formed in:
- ATP + L-Glutamate + Putrescine <=> ADP + Phosphate + H+ + gamma-glutamyl-putrescine (rxn08604)
Consumed in:
- H2O + O2 + gamma-glutamyl-putrescine <=> NH3 + H2O2 + gamma-glutamyl-gamma-butyraldehyde (rxn08603)